One subsystem of Published model iRS1597, a genome-scale metabolic model of Arabidopsis thaliana: 25 reactions and 14 genes.
The model file names no subsystems; reactions are grouped by the subsystem or pathway that their identifiers have in BiGG, VMH, KEGG or MetaCyc, so a group may be only a fragment of its pathway.

- NADPH + H+ + 3-Oxostearoyl-CoA => NADP+ + 3-Hydroxyoctadecanoyl-CoA in the cytoplasm. R07759_c, encoded by AT1G63380 and AT3G03980 and AT3G04000 and AT4G13180.
- FAD + (6Z,9Z,12Z,15Z,18Z,21Z)-Tetracosahexaenoyl-CoA => FADH2 + (2E,6Z,9Z,12Z,15Z,18Z,21Z)-Tetracosahepta-2,6,9,12,15,18,21-enoyl- in the cytoplasm. R07934_c, encoded by ACX3 [AT1G06290] or ACX6 [AT1G06310] or ACX5 [AT2G35690] or ACX4 [AT3G51840] or ACX1 [AT4G16760] or ACX2 [AT5G65110].
- FAD + (6Z,9Z,12Z,15Z,18Z)-Tetracosapentaenoyl-CoA => FADH2 + (2E,6Z,9Z,12Z,15Z,18Z)-Tetracosahexa-2,6,9,12,15,18-enoyl-CoA in the cytoplasm. R07950_c, encoded by ACX3 [AT1G06290] or ACX6 [AT1G06310] or ACX5 [AT2G35690] or ACX4 [AT3G51840] or ACX1 [AT4G16760] or ACX2 [AT5G65110].
- CoA + H+ + Octadecanoic acid => H2O + Stearoyl-CoA in the cytoplasm. Stearoyl-CoA hydrolase, encoded by AT1G01710.
- NADP+ + Stearoyl-CoA => NADPH + H+ + (2E)-Octadecenoyl-CoA in the cytoplasm. R07761_c, encoded by CER10 [AT3G55360].
- H2O + (2E)-Octadecenoyl-CoA => 3-Hydroxyoctadecanoyl-CoA in the cytoplasm. enoyl-coa hydratase (c18:0), encoded by PAS2 [AT5G10480].
- H2O + Eicosanoyl-CoA => CoA + H+ + Icosanoic acid in the cytoplasm. Icosanoyl-CoA hydrolase, encoded by AT1G01710.
- H2O + Oleoyl-CoA => CoA + H+ + (9Z)-Octadecenoic acid in the cytoplasm. Oleoyl-CoA hydrolase, encoded by AT1G01710.
- H2O + Linoleoyl-CoA => CoA + H+ + Linoleate in the cytoplasm. Linoleoyl-CoA hydrolase, encoded by AT1G01710.
- H2O + (9Z,12Z,15Z)-Octadecatrienoyl-CoA => CoA + H+ + (9Z,12Z,15Z)-Octadecatrienoic acid in the cytoplasm. R08178_c, encoded by AT1G01710.
- H2O + (5Z,8Z,11Z,14Z,17Z)-Icosapentaenoyl-CoA => CoA + H+ + (5Z,8Z,11Z,14Z,17Z)-Icosapentaenoic acid in the cytoplasm. R08179_c, encoded by AT1G01710.
- H2O + (4Z,7Z,10Z,13Z,16Z,19Z)-Docosahexaenoyl-CoA => CoA + H+ + (4Z,7Z,10Z,13Z,16Z,19Z)-Docosahexaenoic acid in the cytoplasm. R08180_c, encoded by AT1G01710.
- H2O + gamma-Linolenoyl-CoA => CoA + H+ + (6Z,9Z,12Z)-Octadecatrienoic acid in the cytoplasm. R08181_c, encoded by AT1G01710.
- H2O + 8,11,14-Eicosatrienoyl-CoA => CoA + H+ + (8Z,11Z,14Z)-Icosatrienoic acid in the cytoplasm. R08182_c, encoded by AT1G01710.
- H2O + Arachidonyl-CoA => CoA + H+ + (5Z,8Z,11Z,14Z)-Icosatetraenoic acid in the cytoplasm. R08183_c, encoded by AT1G01710.
- H2O + Docosanoyl-CoA => CoA + H+ + Docosanoic acid in the cytoplasm. R08184_c, encoded by AT4G00520.
- H2O + Tetracosanoyl-CoA => CoA + H+ + Tetracosanoic acid in the cytoplasm. R08185_c, encoded by AT4G00520.
- H2O + Icosenoyl-CoA => CoA + H+ + Icosenoic acid in the cytoplasm. R08186_c, encoded by AT4G00520.
- H2O + Docosenoyl-CoA => CoA + H+ + (13Z)-Docosenoic acid in the cytoplasm. R08187_c, encoded by AT4G00520.
- H2O + Tetracosenoyl-CoA => CoA + H+ + (15Z)-Tetracosenoic acid in the cytoplasm. R08188_c, encoded by AT4G00520.
- H2O + (7Z,10Z,13Z,16Z,19Z)-Docosapentaenoyl-CoA => CoA + H+ + (7Z,10Z,13Z,16Z,19Z)-Docosa-7,10,13,16,19-pentaenoic acid in the cytoplasm. R08189_c, encoded by AT4G00520.
- H2O + (11Z,14Z)-Icosadienoyl-CoA => CoA + H+ + Icosadienoic acid in the cytoplasm. R08190_c, encoded by AT4G00520.
- H2O + (7Z,10Z,13Z,16Z)-Docosatetraenoyl-CoA => CoA + H+ + 7,10,13,16-Docosatetraenoic acid in the cytoplasm. R08191_c, encoded by AT4G00520.
- H2O + (11Z,14Z,17Z)-Icosatrienoyl-CoA => CoA + H+ + Icosatrienoic acid in the cytoplasm. R08192_c, encoded by AT4G00520.
- H2O + (13Z,16Z)-Docosadi-13,16-enoyl-CoA => CoA + H+ + 13,16-Docosadienoic acid in the cytoplasm. R08273_c, encoded by AT4G00520.

Genes: AT1G63380, AT3G03980, AT3G04000, AT4G13180, PAS2, CER10, ACX3, ACX6, ACX5, ACX4, ACX1, ACX2, AT1G01710, AT4G00520

Subsystem: Biosynthesis of unsaturated fatty acids